Organism: Brachyspira hyodysenteriae (strain ATCC 49526 / WA1)

Sub-pathway: biotin from 7,8-diaminononanoate
Step 1 of 2: ATP-dependent dethiobiotin synthetase BioD, gene bioD (BHWA1_02061), UniProt C0QVL9, EC 6.3.3.3
  (7R,8S)-7,8-diammoniononanoate + CO2 + ATP = (4R,5S)-dethiobiotin + ADP + phosphate + 3 H(+) [RHEA:15805]
  Cofactors: Mg(2+)
  Location: Cytoplasm
  Evidence for the pathway: by sequence model
Step 2 of 2: Biotin synthase, gene bioB (BHWA1_02062), UniProt C0QVM0, EC 2.8.1.6
  (4R,5S)-dethiobiotin + (sulfur carrier)-SH + 2 reduced [2Fe-2S]-[ferredoxin] + 2 S-adenosyl-L-methionine = (sulfur carrier)-H + biotin + 2 5'-deoxyadenosine + 2 L-methionine + 2 oxidized [2Fe-2S]-[ferredoxin] [RHEA:22060]
  Cofactors: [4Fe-4S] cluster, [2Fe-2S] cluster
  Function: Catalyzes the conversion of dethiobiotin (DTB) to biotin by the insertion of a sulfur atom into dethiobiotin via a radical-based mechanism.
  Evidence for the pathway: by sequence model

Pathway: biotin biosynthesis (cofactor biosynthesis) in Brachyspira hyodysenteriae (strain ATCC 49526 / WA1).
